# Serine/threonine-protein kinase TOR1 (TOR1, YJR066W, UniProt P35169); also called Dominant rapamycin resistance protein 1, Phosphatidylinositol kinase homolog TOR1, Target of rapamycin kinase 1

Organism: Saccharomyces cerevisiae S288C
EC: 2.7.11.1
General function: translational initiation
Specific function: Phosphatidylinositol 3-kinase homolog, component of TORC1, which regulates multiple cellular processes to control cell growth in response to environmental signals. Nutrient limitation and environmental stress signals cause inactivation of TORC1. Active TORC1 positively controls ribosome biogenesis via control of rRNA, ribosomal protein and tRNA gene expression, and rRNA processing. TORC1 positively controls protein biosynthesis by regulation of mRNA stability, translation initiation factor activity, and high-affinity amino acid permeases that serve to provide amino acids for use by the translation machinery. TORC1 also promotes growth by sequestering a number of nutrient and general stress-responsive transcription factors in the cytoplasm. TORC1 negatively controls macroautophagy, a process to recycle surplus cytoplasmic mass under nutrient starvation conditions. TORC1 controls many of these processes via TIP41-TAP42-mediated inhibition of the type 2A-related phosphatases PP2A and SIT4 (PubMed:10198052, PubMed:10329624, PubMed:10604478, PubMed:10995454, PubMed:11741537, PubMed:15620355, PubMed:7606777, PubMed:8741837, PubMed:9539725, PubMed:9843498). In nutrient rich conditions, responsible for the phosphorylation of AGC S6 kinase (S6K) YPK3, activating YPK3 kinase activity and promoting phosphorylation of ribosomal protein S6 (PubMed:25767889). Phosphorylates kinase SCH9 at 6 amino acids in the C-terminus, activating SCH9 kinase activity to properly regulate ribosome biogenesis, translation initiation, and entry into stationary phase (PubMed:17560372).

## Pathways
TOR signalling pathway: Rapamycin based repression (PW002514)

## Reactions
Type 2A phosphatase activator TIP41 + phosphate => Phosphorylated TIP41

## Metabolites
phosphate

## Gene Ontology
Function: mitochondria-nucleus signaling pathway; protein serine/threonine kinase activity; negative regulation of autophagy; peptidyl-serine phosphorylation; regulation of cell growth; endosome membrane; regulation of sphingolipid biosynthetic process; plasma membrane; ribosome biogenesis; fungal-type vacuole membrane; transcription of nuclear large rRNA transcript from RNA polymerase I promoter; DNA repair; translational initiation; fungal-type cell wall organization; TOR signaling; protein kinase activity; regulation of cell cycle; extrinsic component of cytoplasmic side of plasma membrane; Golgi membrane; TORC1 complex; ATP binding; macromolecular complex binding; cellular response to DNA damage stimulus; nucleus; meiotic nuclear division; cytoplasm